PECTATE (cpd27777) in ModelSEED biochemistry

formula C18H21O17R2, charge -3; SMILES *[C@@H]1[C@H](O)[C@@H](O)[C@@H](O[C@@H]2[C@H](O)[C@@H](O)[C@@H](O[C@@H]3[C@H](O)[C@@H](O)[C@@H](*)O[C@@H]3C(=O)[O-])O[C@@H]2C(=O)[O-])O[C@@H]1C(=O)[O-]

Synonyms: (1,4-alpha-D-D-galactosyluronate)n; 1,4-alpha-D-galacturonide; a pectate; a pectic acid; a poly(1,4-alpha-D-galacturonate); an alpha-D-polygalacturonic acid; poly(1,4-alpha-D-galacturonate)(n)

MetaCyc PECTATE

Formed in:
- H2O + Pectin <=> Methanol + PECTATE (rxn20505, EC 3.1.1.11)
- H2O + acetylated homogalacturonan <=> Acetate + H+ + PECTATE (rxn59954)